MNXR106968: carbamoyl-phosphate:putrescine carbamoyltransferase

Reaction: putrescine + carbamoyl phosphate = N-carbamoylputrescine + H(+) + phosphate
Mass and charge balanced.
Compounds:
- putrescine (MNXM118; chebi:326268), C4H14N2, charge 2, SMILES [NH3+]CCCC[NH3+]
- carbamoyl phosphate (MNXM138; chebi:58228), CH2NO5P, charge -2, SMILES [H]N([H])C(=O)OP(=O)([O-])[O-]
- N-carbamoylputrescine (MNXM1243; chebi:58318), C5H14N3O, charge 1, SMILES NC(=O)NCCCC[NH3+]
- H(+) (MNXM1; mnx:PROTON), H, charge 1, SMILES [H+]
- phosphate (MNXM9; chebi:43474), HO4P, charge -2, SMILES [H]OP(=O)([O-])[O-]
EC numbers: 2.1.3.3 (ornithine carbamoyltransferase); 2.1.3.6 (putrescine carbamoyltransferase)

The same reaction in each source database:
- KEGG R01399 (carbamoyl-phosphate:putrescine carbamoyltransferase): Carbamoyl phosphate + Putrescine <=> Orthophosphate + N-Carbamoylputrescine
- MetaCyc PUTRESCINE-CARBAMOYLTRANSFERASE-RXN: putrescine + carbamoyl phosphate = H+ + phosphate + N-carbamoylputrescine
- Rhea 21936: carbamoyl phosphate + putrescine = N-carbamoylputrescine + phosphate + H(+)
- SABIO-RK 1591: Carbamoyl phosphate + Putrescine = Phosphate + N-Carbamoylputrescine
- ModelSEED rxn01020 (Carbamoyl-phosphate:putrescine carbamoyltransferase; PTCase; R01399; carbamoyl-phosphate:putrescine carbamoyltransferase; putrescine carbamoyltransferase; putrescine synthase; putrescine transcarbamylase): Putrescine + Carbamoylphosphate = Phosphate + H+ + N-Carbamoylputrescine
